T-0632
Type: synthetic organic

Targets:
1. CCK1 receptor [Cckar] (antagonist, selective; pIC50 9.6; rat; PMID 8813597)
2. GLP-1 receptor [GLP1R] (antagonist, selective; pIC50 4.7; human; PMID 11498540)